Curated chemical-gene interactions, Comparative Toxicogenomics Database
Organism: Rattus norvegicus

Interactions in context:
- the compound inhibits the reaction [INS1 protein results in increased phosphorylation of AKT1 protein] (PMID 19002579)
- the compound inhibits the reaction [Glucose results in increased expression of FN1 mRNA] (PMID 16572112)
- the compound inhibits the reaction [Pyruvaldehyde results in increased expression of FN1 mRNA] (PMID 17635749)
- the compound inhibits the reaction [Glucose results in increased activity of HRAS protein] (PMID 16572112)
- the compound inhibits the reaction [INS1 protein results in increased farnesylation of HRAS protein] (PMID 19002579)
- the compound inhibits the reaction [INS1 protein results in increased expression of RASGRF1 protein] (PMID 19002579)
- the compound inhibits the reaction [zinc chloride results in increased phosphorylation of MAPK3 protein] (PMID 21575692)
- the compound inhibits the reaction [Glucose results in increased activity of MRAS protein] (PMID 18569938)
- the compound inhibits the reaction [Streptozocin results in increased expression of RAF1 protein] (PMID 18569938)
- the compound inhibits the reaction [zinc chloride results in increased phosphorylation of RAF1 protein] (PMID 21575692)
- the compound inhibits the reaction [Glucose results in increased expression of TGFB1 mRNA] (PMID 16572112)
- the compound inhibits the reaction [Glucose results in increased expression of VEGFA mRNA] (PMID 18569938)
- the compound inhibits the reaction [Streptozocin results in increased expression of VEGFA protein] (PMID 18569938)

Compound: manumycin (MeSH C054474)
